EC 6.3.2.2: glutamate-cysteine ligase (BRENDA) (part 9 of 12)
Reaction: ATP + L-glutamate + L-cysteine = ADP + phosphate + gamma-L-glutamyl-L-cysteine

Protein in Nicotiana tabacum: studied in [Hell 1990, Griffith 1999]; GSH1 (Q1W2L8) [Gromes 2008]
Natural substrates and products in Nicotiana tabacum: ATP + L-Glu + L-Cys => ADP + phosphate + gamma-L-Glu-L-Cys (rate limiting and first step in glutathione biosynthesis, GSH metabolism, overview) [Griffith 1999]; ATP + L-glutamate + L-cysteine -> ADP + phosphate + gamma-L-glutamyl-L-cysteine (redox regulation of the enzyme, a redox switch based on CC2-mediated homodimerization is unique to plant GCL enzymes, overview) [Gromes 2008]
Substrates and products in Nicotiana tabacum: ATP + alpha-methyl-L-glutamate + 2-aminobutyrate -> ADP + phosphate + gamma-L-glutamyl-2-aminobutyrate [Hell 1990]; ATP + L-Glu + L-Cys -> ADP + phosphate + gamma-L-Glu-L-Cys [Hell 1990]; ATP + L-Glu + L-Cys => ADP + phosphate + gamma-L-Glu-L-Cys [Griffith 1999]; ATP + L-glutamate + L-cysteine -> ADP + phosphate + gamma-L-glutamyl-L-cysteine [Gromes 2008]; the enzyme contains two intramolecular disulfide bridges, CC1 and CC2, CC2 plays a role in GCL redox regulation, overview [Gromes 2008]
Cofactors in Nicotiana tabacum: ATP [Griffith 1999, Gromes 2008]
Metals and ions in Nicotiana tabacum: Mg2+ (absolute requirement, maximal activity at 30-50 mM) [Hell 1990]; Mg2+ [Gromes 2008]
Activators (+) in Nicotiana tabacum: GCL forms a homodimer under oxidizing conditions, and is activated more than threefold [Gromes 2008]
Inhibitors (-) in Nicotiana tabacum: Cd2+ (0.2 mM, activity is reduced by 35%) [Hell 1990]; dithioerythritol [Hell 1990]; methionine sulfoximine [Hell 1990]; Zn2+ (0.2 mM, activity is reduced by 19%) [Hell 1990]; buthionine sulfoximine [Griffith 1999]; GSH (feedback inhibition) [Griffith 1999]; buthionine sulfoximine (specific inhibitor of GCL) [Gromes 2008]; DTT [Gromes 2008]; glutathione (feedback inhibition) [Gromes 2008]
Ki in Nicotiana tabacum: 0.42 mM for GSH [Griffith 1999]
IC50 in Nicotiana tabacum: 4.1 mM for glutathione [Gromes 2008]; 5.1 mM for DTT [Gromes 2008]; 11.5 mM for buthionine sulfoximine [Gromes 2008]
KM in Nicotiana tabacum: 0.19 mM for L-Cys [Hell 1990]; 6.36 mM for 2-aminobutyrate [Hell 1990]; 10.4 mM for 2-aminobutyrate (L-Glu) [Hell 1990]; 0.19 mM for L-cysteine [Griffith 1999]; 10.4 mM for L-glutamate [Griffith 1999]
Source tissue in Nicotiana tabacum: cell suspension culture [Hell 1990]
Subunits in Nicotiana tabacum: dimer (2 * 34000, SDS-PAGE) [Hell 1990]; dimer (2 * 34000) [Griffith 1999]; dimer (the enzyme contains two intramolecular disulfide bridges, CC1 and CC2, amino acids contributing to the homodimer interface in GCL are highly conserved among plant GCLs, but not in related proteobacterial GCLs. NtGCL forms a homodimer under oxidizing conditions) [Gromes 2008]
Molecular weight in Nicotiana tabacum: 34000 Da (2 * 34000, SDS-PAGE) [Hell 1990]; 60000 Da (gel filtration) [Hell 1990]; 34000 Da (2 * 34000) [Griffith 1999]
pH optimum in Nicotiana tabacum: 8 [Hell 1990]
pH range in Nicotiana tabacum: 7-9 (50% of maximal activity at pH 7.0 and pH 9.0) [Hell 1990]
Stability in Nicotiana tabacum: freezing, -20°C, and thawing results in 70-80% loss of activity [Hell 1990]
Storage in Nicotiana tabacum: 4°C, more than 50% loss of activity after 48 h. Stable at -20°C [Hell 1990]
Purification in Nicotiana tabacum: partially [Griffith 1999]
Names used in Nicotiana tabacum: gamma-GCS [Griffith 1999]; gamma-Glutamylcysteine synthetase [Griffith 1999]; gamma-glutamylcysteine ligase [Gromes 2008]; GCL [Gromes 2008]

Protein in Saccharomyces cerevisiae: GSH1 (P32477) [Griffith 1999, Biterova 2009, Biterova 2010]; gene GSH1 [Wild 2000, Wheeler 2002]; studied in [Fan 2004]
Natural substrates and products in Saccharomyces cerevisiae: ATP + L-Glu + L-Cys => ADP + phosphate + gamma-L-Glu-L-Cys (rate limiting and first step in glutathione biosynthesis, GSH metabolism, overview) [Griffith 1999]; ATP + L-Glu + L-Cys => ADP + phosphate + gamma-L-Glu-L-Cys (rate-limiting step in glutathione biosynthesis, regulation mechanism) [Wild 2000]; ATP + L-Glu + L-Cys -> ADP + phosphate + gamma-L-Glu-L-Cys [Wheeler 2002]; Met4 regulates the GSH1 expression in response to GSH availability, model for genetic regulation and control of GSH biosynthesis [Wheeler 2002]
Substrates and products in Saccharomyces cerevisiae: ATP + L-Glu + L-Cys => ADP + phosphate + gamma-L-Glu-L-Cys [Griffith 1999, Wild 2000]; ATP + L-Glu + L-Cys -> ADP + phosphate + gamma-L-Glu-L-Cys [Biterova 2010]
Cofactors in Saccharomyces cerevisiae: ATP [Griffith 1999, Wild 2000, Wheeler 2002]
Activators (+) in Saccharomyces cerevisiae: H2O2 (induction of in enzyme expression and activity) [Griffith 1999]; mcCDC34 (an ubiquitine conjugated protein, induces gamma-glutamylcysteine synthetase expression only in glutathione synthetase-dficient mutants, not in the wild-type) [Wheeler 2002]
Inhibitors (-) in Saccharomyces cerevisiae: buthionine sulfoximine [Griffith 1999]; GSH (feedback inhibition) [Wild 2000]; GSH (regulatory function, represses expression of GSH1 gene) [Wheeler 2002]; methionine (inhibits induction of GSH1 expression, independently of GSH) [Wheeler 2002]; gamma-L-Glu-L-Cys [Biterova 2010]; glutathione (feedback-regulation. The structure of the GCL-glutathione complex to 2.5 A resolution indicates that the inhibitor occupies both the glutamate- and the presumed cysteine-binding site and disrupts the previously observed Mg2+-coordination in the ATP-binding site) [Biterova 2010]; L-buthionine-S-sulfoximine (mechanism-based inhibitor. The crystal structure of the enzyme complex to 2.2 A resolution confirms that L-buthionine-S-sulfoximine is phosphorylated on the sulfoximine nitrogen to generate the inhibitory species and reveals contacts that likely contribute to transition state stabilization) [Biterova 2010]; L-Glu [Biterova 2010]
Ki in Saccharomyces cerevisiae: 2.12 mM for gamma-L-Glu-L-Cys (wild-type, pH 8.0) [Biterova 2010]; 3.93 mM for L-Glu (mutant C266S, pH 8.0) [Biterova 2010]; 4.7 mM for L-Glu (mutant C266A, pH 8.0) [Biterova 2010]
KM in Saccharomyces cerevisiae: 0.08 mM for ATP (wild-type, pH 8.0) [Biterova 2010]; 0.17 mM for L-Cys (wild-type, pH 8.0) [Biterova 2010]; 1.21 mM for L-Glu (wild-type, pH 8.0) [Biterova 2010]; 1.93 mM for L-Glu (mutant C266A, pH 8.0) [Biterova 2010]; 2.15 mM for L-Glu (mutant C266S, pH 8.0) [Biterova 2010]
Variants in Saccharomyces cerevisiae: mutation of yAP-1 consensus sequence inhibits binding of yAP-1 protein, rendering the GSH1 promotor nonresponsive to exogenously expressed yAP-1 [Griffith 1999]; mutants with a deletion of GSH1 cannot grow, a high level expression from a plasmid of the enzyme can compensate for adeletion of gene GSH2 encoding glutathione synthatase, the enzyme catalyzing the second step of glutathione biosynthesis [Wheeler 2002]; C266A (about 2fold increase in both Km and Ki value) [Biterova 2010]; C266S (about 2fold increase in both Km and Ki value) [Biterova 2010]
Subunits in Saccharomyces cerevisiae: x * 78300, catalytic subunit [Griffith 1999]; monomer (1 * 78200) [Wild 2000]
Molecular weight in Saccharomyces cerevisiae: 78300 Da (x * 78300, catalytic subunit) [Griffith 1999]; 78200 Da [Wild 2000]
Crystal structure in Saccharomyces cerevisiae: structures of glutamate cysteine ligase in the presence of glutamate and MgCl2, to 2.1 A resolution, and in complex with glutamate, MgCl2, and ADP to 2.7 A resolution. Structures reveal an unusual binding pocket for the alpha-carboxylate of the glutamate substrate and an ATP-independent Mg2+ coordination site, clarifying the Mg2+-dependence of the enzymatic reaction [Biterova 2009]; structure of the GCL-glutathione complex to 2.5 A resolution indicates that the inhibitor occupies both the glutamate- and the presumed cysteine-binding site and disrupts the previously observed Mg2+-coordination in the ATP-binding site. The structure of the complex with mechanism-based inhibitor L-buthionine-S-sulfoximine to 2.2 A resolution confirms that L-buthionine-S-sulfoximine is phosphorylated on the sulfoximine nitrogen to generate the inhibitory species and reveals contacts that likely contribute to transition state stabilization [Biterova 2010]
Cloning in Saccharomyces cerevisiae: DNA sequence determination and analysis, gene GSH1 maps to chromosome X, expression in and functional complementation of an enzyme-deficient mutant strain, the yAP-1 responsive element in the promotor of gene GSH1 is involved in transcription of the gene in response to exposure to cadmium or hydrogen peroxide [Griffith 1999]; DNA sequence determination and analysis, genetic regulation involving AP-1, overview [Wild 2000]; expression of the enzyme at high level in deletion mutant strains of GHS1 and GSH2, the latter encoding the glutathione synthetase, the GSH1 promotor is Met4-inducible and GSH repressible [Wheeler 2002]; a recombinant plasmid, pGMF, containing a gamma-glutamylcysteine synthetase gene (GSH-I) from Saccharomyces cerevisiae, is constructed with a copper-resistance gene as the selection marker and introduced into Saccharomyces cerevisiae YSF-31. The glutathione content of the recombinant strain is 1.5fold (13.1 mg/g*dry cells) of that in the host strain [Fan 2004]
Names used in Saccharomyces cerevisiae: gamma-GCS [Griffith 1999]; gamma-Glutamylcysteine synthetase [Griffith 1999, Wheeler 2002, Fan 2004]; GSH1 [Wild 2000]

Protein in Proteus mirabilis: studied in [Kumagai 1982, Griffith 1999]
Natural substrates and products in Proteus mirabilis: ATP + L-Glu + L-Cys -> ? [Kumagai 1982]; ATP + L-Glu + L-Cys => ADP + phosphate + gamma-L-Glu-L-Cys (rate limiting and first step in glutathione biosynthesis, GSH metabolism, overview) [Griffith 1999]
Substrates and products in Proteus mirabilis: ATP + D-Glu + L-Cys -> ADP + phosphate + D-Glu-L-Cys (8.5% of the activity relative to L-Glu) [Kumagai 1982]; ATP + L-Glu + Gly -> ADP + phosphate + gamma-L-Glu-Gly (14.5% of the activity relative to L-Cys) [Kumagai 1982]; ATP + L-Glu + L-2-aminobutanoate -> ADP + phosphate + gamma-L-Glu-2-aminobutanoate (60% of the activity relative to L-Cys) [Kumagai 1982]; ATP + L-Glu + L-Ala -> ADP + phosphate + gamma-L-Glu-L-Ala (10.9% of the activity relative to L-Cys) [Kumagai 1982]; ATP + L-Glu + L-Cys -> ADP + phosphate + gamma-L-Glu-L-Cys [Kumagai 1982]; ATP + L-Glu + L-homocysteine -> ADP + phosphate + gamma-L-Glu-L-homocysteine (13.7% of the activity relative to L-Cys) [Kumagai 1982]; ATP + L-Glu + L-homoserine -> ADP + phosphate + gamma-L-Glu-L-homoserine (17% of the activity relative to L-Cys) [Kumagai 1982]; ATP + L-Glu + L-norvaline -> ADP + phosphate + gamma-L-Glu-L-norvaline (14% of the activity relative to L-Cys) [Kumagai 1982]; ATP + L-Glu + L-Ser -> ADP + phosphate + gamma-L-Glu-L-Ser (14.5% of the activity relative to L-Cys) [Kumagai 1982]; GTP + L-Glu + L-Cys -> GDP + phosphate + gamma-L-Glu-L-Cys (87% of the activity relative to ATP) [Kumagai 1982]; UTP + L-Glu + L-Cys -> UDP + phosphate + gamma-L-Glu-L-Cys (12% of the activity relative to ATP) [Kumagai 1982]; ATP + L-Glu + L-Cys => ADP + phosphate + gamma-L-Glu-L-Cys [Griffith 1999]
Cofactors in Proteus mirabilis: ATP [Griffith 1999]
Metals and ions in Proteus mirabilis: Mg2+ (inactive in absence of Mg2+, maximal activity at 10 mM) [Kumagai 1982]; Mn2+ (can replace Mg2+ with 18% of the efficiency) [Kumagai 1982]
KM in Proteus mirabilis: 0.15 mM for L-Cys [Kumagai 1982]; 0.16 mM for ATP [Kumagai 1982, Griffith 1999]; 1 mM for L-2-aminobutanoate (GTP) [Kumagai 1982]; 1.2 mM for L-Glu (L-2-aminobutanoate) [Kumagai 1982]; 0.15 mM for L-cysteine [Griffith 1999]; 1.6 mM for L-glutamate [Griffith 1999]
Subunits in Proteus mirabilis: monomer (1 * 60000, about) [Griffith 1999]
Molecular weight in Proteus mirabilis: 62000-64000 Da (gel filtration, ultracentrifugal analysis, SDS-PAGE after cross-linking with dimethylsuberimidate) [Kumagai 1982]; 60000 Da (1 * 60000, about) [Griffith 1999]
pH optimum in Proteus mirabilis: 8.3 [Kumagai 1982]
Temperature optimum in Proteus mirabilis: 37 °C [Kumagai 1982]
pH stability in Proteus mirabilis: 6.5-9 (10 min stable) [Kumagai 1982]
Thermal stability in Proteus mirabilis: 35 °C (10 min, stable) [Kumagai 1982]
Stability in Proteus mirabilis: easy loss of activity on freezing at -20°C [Kumagai 1982]; optimal stabilization in presence of 10 mM Mg2+, 24% loss of activity after 12 h at 4°C without Mg2+. Mn2+ has no effect on stability [Kumagai 1982]; enzyme is inactivated by freezing [Griffith 1999]
Storage in Proteus mirabilis: precipitated enzyme retains its full activity after preservation for one year at 5°C [Kumagai 1982]
Names used in Proteus mirabilis: gamma-GCS [Griffith 1999]; gamma-Glutamylcysteine synthetase [Griffith 1999]

Protein in Drosophila melanogaster: studied in [Fraser 2003, Orr 2005, Franklin 2008]; Gclc (Q9W3K5) [Toroser 2006]
Natural substrates and products in Drosophila melanogaster: ATP + L-Glu + L-Cys -> ADP + phosphate + gamma-L-Glu-L-Cys (the enzyme has key influence on glutathione homeostasis) [Fraser 2003]; ATP + L-glutamate + L-cysteine -> ADP + phosphate + gamma-L-glutamyl-L-cysteine [Franklin 2008]
Substrates and products in Drosophila melanogaster: ATP + L-Glu + L-Cys -> ADP + phosphate + gamma-L-Glu-L-Cys [Fraser 2003]; enhancement of the glutathione biosynthetic capability, particularly in neuronal tissues, can extend the life span of flies [Orr 2005]; ATP + L-glutamate + L-cysteine -> ADP + phosphate + gamma-L-glutamyl-L-cysteine [Toroser 2006]
Cofactors in Drosophila melanogaster: ATP [Fraser 2003]; ATP (required) [Franklin 2008]
Metals and ions in Drosophila melanogaster: Mg2+ (required) [Toroser 2006, Franklin 2008]
Inhibitors (-) in Drosophila melanogaster: GSH (feedback inhibition, the elimination of disulfide bridges between the subunits renders the enzyme more sensitive to inhibition) [Fraser 2003]; buthionine sulfoximine [Toroser 2006]; MgATP2- (although the enzyme preparation shows a strict requirement for MgATP2- for gamma-glutamylcysteine synthesis, preincubation of the homogenate under phosphorylating conditions with MgATP2- also causes a maximal inhibition of 89%) [Toroser 2006]
KM in Drosophila melanogaster: 0.91 mM for L-glutamate (25°C, recombinant His-tagged wild-type enzyme) [Fraser 2003]; 0.92 mM for L-glutamate (25°C, recombinant His-tagged wild-type catalytic subunit) [Fraser 2003]; 0.97 mM for L-glutamate (25°C, recombinant His-tagged wild-type catalytic subunit with recombinant His-tagged mutant modifier subunit C213S/C214S/C267S) [Fraser 2003]
Specific activity in Drosophila melanogaster: 8.39 µmol/min/mg (Drosophila catalytic subunit as a hybrid with the wild-type human modifier subunit, substrate L-alpha-aminobutyrate) [Fraser 2003]; 8.45 µmol/min/mg (wild-type holoenzyme) [Fraser 2003]
Post-translational modification in Drosophila melanogaster: phosphoprotein (the enzyme exists in vivo as a mixture of phosphorylated and dephosphorylated forms) [Toroser 2006]
Variants in Drosophila melanogaster: C139S/C267S (sequential site-directed mutagenesis, exchange of cysteine residues in the modifier subunit, the cysteine residues seem not to be involved in intersubunit disulfide bonding) [Fraser 2003]; C213S/C214S/C267S (sequential site-directed mutagenesis, exchange of cysteine residues in the modifier subunit, which can still associate with the catalytic subunit, but no longer form intersubunit disulfides, the enzyme activity is reduced but still higher than the activity of the catalytic subunit alone, the mutant is more sensitive to inhibition by GSH, human modifier subunit can complement the defect, the mutant strain shows a reduced GSH level) [Fraser 2003]
Subunits in Drosophila melanogaster: dimer (1 * 80000, about, catalytic subunit, + 1 * 28000, about, modifier subunit, SDS-PAGE) [Fraser 2003]; monomer (x * 35000, mutant enzyme modifier subunit, SDS-PAGE) [Fraser 2003]; enzyme is build of 2 subunits, a modifier and a catalytic subunit, the modifier subunit DmGCLM possesses cysteine residues, Cyys213, Cys214, and Cys267, which can form covalent interactions with the catalytic subunit DmGCLC and modify its activity, the activity of the holoenzyme is enhanced compared to the catalytic subunit alone [Fraser 2003]; trimer [Franklin 2008]
Molecular weight in Drosophila melanogaster: 28000 Da (1 * 80000, about, catalytic subunit, + 1 * 28000, about, modifier subunit, SDS-PAGE) [Fraser 2003]; 35000 Da (x * 35000, mutant enzyme modifier subunit, SDS-PAGE) [Fraser 2003]; 80000 Da (1 * 80000, about, catalytic subunit, + 1 * 28000, about, modifier subunit, SDS-PAGE) [Fraser 2003]; 140000 Da (holoenzyme, gel filtration) [Fraser 2003]
pH optimum in Drosophila melanogaster: 7.5 (in presence of NADPH) [Toroser 2006]; 8.2 (in absence of NADPH) [Toroser 2006]
Temperature optimum in Drosophila melanogaster: 25 °C (assay at) [Fraser 2003]
Cloning in Drosophila melanogaster: expresion of His-tagged wild-type subunits GCLM and GCLC and expression of His-tagged mutants in Escherichia coli BL21(DE3) [Fraser 2003]; the GAL4-UAS binary transgenic system is used to generate flies overexpressing either the catalytic (GCLc) or modulatory (GCLm) subunit of this enzyme, in a global or neuronally targeted pattern [Orr 2005]
Purification in Drosophila melanogaster: recombinant HIs-tagged wild-type and mutant enzymes [Fraser 2003]
Names used in Drosophila melanogaster: GCL [Fraser 2003, Franklin 2008]; glutamate cysteine ligase [Franklin 2008]

Protein in Bos taurus: studied in [Van Buskirk 1978, Gander 1983, Griffith 1999]
Reaction and mechanism in Bos taurus: ATP + L-glutamate + L-cysteine = ADP + phosphate + gamma-L-glutamyl-L-cysteine (enzyme-bound reaction intermediate is a gamma-glutamyl-phosphate, active site cysteine, catalytic mechanism and substrate binding) [Griffith 1999]
Natural substrates and products in Bos taurus: ATP + L-Glu + L-Cys => ADP + phosphate + gamma-L-Glu-L-Cys (rate limiting and first step in glutathione biosynthesis, GSH metabolism, overview) [Griffith 1999]; GSH synthesis is controlled by the amount of enzyme, L-cysteine and by feedback inhibition exerted by GSH [Griffith 1999]
Substrates and products in Bos taurus: ATP + L-Glu + beta-chloro-L-Ala -> ADP + phosphate + gamma-L-Glu-L-beta-chloro-L-Ala (reaction sequence: L-Glu binding, ATP binding, ADP release, L-beta-chloroalanine binding, phosphate release, dipeptide release) [Van Buskirk 1978]; ATP + L-Glu + L-Cys -> ADP + phosphate + gamma-L-Glu-L-Cys [Van Buskirk 1978, Gander 1983]; ATP + L-Glu + (R)-beta-amino-iso-butyrate => ADP + phosphate + gamma-L-Glu-(R)-beta-amino-iso-butyrate (2fold less reactive as the S-isomer) [Griffith 1999]; ATP + L-Glu + (S)-beta-amino-iso-butyrate => ADP + phosphate + gamma-L-Glu-(S)-beta-amino-iso-butyrate (2fold as reactive as the R-isomer) [Griffith 1999]; ATP + L-Glu + L-alpha-aminobutyrate => ADP + phosphate + gamma-L-Glu-L-alpha-aminobutyrate [Griffith 1999]; ATP + L-Glu + L-Cys => ADP + phosphate + gamma-L-Glu-L-Cys [Griffith 1999]; ATP + L-Glu + L-threonine => ADP + phosphate + gamma-L-Glu-L-threonine (allo-L-threonine is a 5fold better substrate than L-threonine) [Griffith 1999]; substrate specificity, beta-alanine, (R,S)-beta-amino-n-butyrate, and (R,S)-alpha-ethyl-beta-alanine are no substrates [Griffith 1999]
Cofactors in Bos taurus: ATP (the gamma-phosphate is located close to the glutamate binding site by the glycine-rich P-loop, built by the motif M(A/G)FGMGXXCLQ, to facilitate the formation of the enzyme-bound reaction intermediate gamma-glutamyl-phosphate) [Griffith 1999]
Inhibitors (-) in Bos taurus: 5'-ADP [Gander 1983]; 5'-AMP [Gander 1983]; glutathione (feed-back inhibition) [Gander 1983]; cysteamine (rapid inactivation, reversible by thiols) [Griffith 1999]; GSH (feedback inhibition) [Griffith 1999]
KM in Bos taurus: 7.3 mM for (R)-beta-amino-iso-butyrate [Griffith 1999]; 13.3 mM for (S)-beta-amino-iso-butyrate [Griffith 1999]
Localisation in Bos taurus: cytosol (exclusively) [Griffith 1999]
Source tissue in Bos taurus: lens [Van Buskirk 1978, Gander 1983, Griffith 1999]; kidney [Griffith 1999]; liver [Griffith 1999]
Subunits in Bos taurus: dimer (1 * 73000, about, heavy catalytic subunit, + 1 * 31000, about, light regulatory subunit, SDS-PAGE) [Griffith 1999]; quaternary structure [Griffith 1999]
Molecular weight in Bos taurus: 31000 Da (1 * 73000, about, heavy catalytic subunit, + 1 * 31000, about, light regulatory subunit, SDS-PAGE) [Griffith 1999]; 73000 Da (1 * 73000, about, heavy catalytic subunit, + 1 * 31000, about, light regulatory subunit, SDS-PAGE) [Griffith 1999]
Stability in Bos taurus: enzyme is inactivated by freezing [Griffith 1999]
Storage in Bos taurus: -20°C, purified enzyme, 25% glycerol, indefinitely stable [Griffith 1999]
Purification in Bos taurus: from lens [Griffith 1999]
Names used in Bos taurus: gamma-GCS [Griffith 1999]; gamma-Glutamylcysteine synthetase [Griffith 1999]

Protein in Ascaris suum: studied in [Hussein 1995, Griffith 1999]
Natural substrates and products in Ascaris suum: ATP + L-Glu + L-Cys -> ? (rate-limiting step in glutathione biosynthesis) [Hussein 1995]; ATP + L-Glu + L-Cys => ADP + phosphate + gamma-L-Glu-L-Cys (rate limiting and first step in glutathione biosynthesis, GSH metabolism, overview) [Griffith 1999]
Substrates and products in Ascaris suum: ATP + L-Glu + L-2-aminobutanoate -> ADP + phosphate + gamma-L-Glu-2-aminobutanoate [Hussein 1995]; ATP + L-Glu + L-Cys -> ADP + phosphate + gamma-L-Glu-L-Cys [Hussein 1995]; ATP + L-Glu + L-alpha-aminobutyrate => ADP + phosphate + gamma-L-Glu-L-alpha-aminobutyrate [Griffith 1999]; ATP + L-Glu + L-Cys => ADP + phosphate + gamma-L-Glu-L-Cys [Griffith 1999]
Cofactors in Ascaris suum: ATP [Griffith 1999]
Inhibitors (-) in Ascaris suum: buthionine sulfoximine [Hussein 1995, Griffith 1999]; cystamine [Hussein 1995]; glutathione [Hussein 1995]; GSH (feedback inhibition) [Griffith 1999]
Ki in Ascaris suum: 0.11 mM for GSH [Griffith 1999]
KM in Ascaris suum: 0.31 mM for L-aminobutanoate [Hussein 1995]; 0.41 mM for L-Cys [Hussein 1995]; 0.94 mM for L-Glu [Hussein 1995]; 1.41 mM for ATP [Hussein 1995, Griffith 1999]; 0.31 mM for L-alpha-aminobutyrate [Griffith 1999]; 0.41 mM for L-cysteine [Griffith 1999]; 0.94 mM for L-glutamate [Griffith 1999]
Source tissue in Ascaris suum: reproductive system [Griffith 1999]
Subunits in Ascaris suum: x * 70000, SDS-PAGE [Hussein 1995]
Molecular weight in Ascaris suum: 70000 Da (gel filtration, a 100000 MW enzyme form is also detected) [Hussein 1995]; 100000 Da (gel filtration, a 70000 MW enzyme form is also detected) [Hussein 1995]
pH optimum in Ascaris suum: 8 [Hussein 1995]
Temperature optimum in Ascaris suum: 37 °C [Hussein 1995]
Thermal stability in Ascaris suum: 40 °C (15 min, stable) [Hussein 1995]; 45 °C (5 min, 70% loss of activity) [Hussein 1995]; 56 °C (total loss of activity) [Hussein 1995]
Storage in Ascaris suum: 4°C or -20°C, about 50% loss of activity after 7 days and total loss of activity after 1 month [Hussein 1995]
Purification in Ascaris suum: from reproductive tissue [Griffith 1999]
Names used in Ascaris suum: gamma-GCS [Griffith 1999]; gamma-Glutamylcysteine synthetase [Griffith 1999]

Protein in Pasteurella multocida: studied in [Vergauwen 2005]
Substrates and products in Pasteurella multocida: ATP + L-glutamate + L-cysteine -> ADP + phosphate + gamma-L-glutamyl-L-cysteine [Vergauwen 2005]
Inhibitors (-) in Pasteurella multocida: glutathione (feedback inhibition) [Vergauwen 2005]
Ki in Pasteurella multocida: 13.6 mM for glutathione [Vergauwen 2005]; 13.6 mM for glutathione (25°C, pH 8.2) [Vergauwen 2005]
KM in Pasteurella multocida: 0.22 mM for L-cysteine (pH 8.2, 25°C) [Vergauwen 2005]; 0.22 mM for L-Cys (25°C, pH 8.2) [Vergauwen 2005]; 0.25 mM for ATP (pH 8.2, 25°C) [Vergauwen 2005]; 0.25 mM for ATP (25°C, pH 8.2) [Vergauwen 2005]; 5.3 mM for L-glutamate (pH 8.2, 25°C) [Vergauwen 2005]; 5.3 mM for L-Glu (25°C, pH 8.2) [Vergauwen 2005]
kcat in Pasteurella multocida: 22.4 s-1 for ATP (pH 8.2, 25°C) [Vergauwen 2005]; 22.4 s-1 for ATP (25°C, pH 8.2) [Vergauwen 2005]; 24.3 s-1 for L-glutamate (pH 8.2, 25°C) [Vergauwen 2005]; 24.3 s-1 for L-Glu (25°C, pH 8.2) [Vergauwen 2005]; 25.3 s-1 for L-cysteine (pH 8.2, 25°C) [Vergauwen 2005]; 25.3 s-1 for L-Cys (25°C, pH 8.2) [Vergauwen 2005]
Subunits in Pasteurella multocida: dimer (2 * 85000, SDS-PAGE) [Vergauwen 2005]; dimer (2 *85000, SDS-PAGE) [Vergauwen 2005]
Molecular weight in Pasteurella multocida: 85000 Da (2 * 85000, SDS-PAGE) [Vergauwen 2005]; 191000 Da (bifunctional enzyme gamma-glutamate-cysteine ligase-glutathione synthetase, gel filtration) [Vergauwen 2005]; 220000 Da (gel filtration) [Vergauwen 2005]
Storage in Pasteurella multocida: -80°C, 50 mM Tris-HCl, pH 7.4, 100 mM NaCl, can be stored for up to 6 months without significant loss of activity [Vergauwen 2005]; -80°C, purified recombinant GshF in 50 mM Tris-HCl, pH 7.4, containing about 100 mM NaCl could be stored for up to 6 months without significant loss of activity [Vergauwen 2005]
Cloning in Pasteurella multocida: expression in Escherichia coli [Vergauwen 2005]
Purification in Pasteurella multocida: recombinant enzyme [Vergauwen 2005]
Names used in Pasteurella multocida: gamma-ECL [Vergauwen 2005]; gamma-glutamate-cysteine ligase-glutathione synthetase (bifunctional enzyme) [Vergauwen 2005]; gamma-glutamate-cysteine ligase/glutathione synthetase (bifunctional enzyme) [Vergauwen 2005]; GshF (bifunctional enzyme gamma-glutamate-cysteine ligase-glutathione synthetase) [Vergauwen 2005]; GshF (bifunctional gamma-glutamate-cysteine ligase/glutathione synthetase) [Vergauwen 2005]

Protein in Pseudoalteromonas haloplanktis: gshA (Q3IEB7) [Albino 2014]
Natural substrates and products in Pseudoalteromonas haloplanktis: ATP + L-glutamate + L-cysteine -> ADP + phosphate + gamma-L-glutamyl-L-cysteine [Albino 2014]
Substrates and products in Pseudoalteromonas haloplanktis: ATP + L-glutamate + 2-aminobutyrate -> ADP + phosphate + gamma-L-glutamyl-(2-aminobutyrate) (2-aminobutyrate can replace cysteine, although with a lower activity) [Albino 2014]
Cofactors in Pseudoalteromonas haloplanktis: ATP [Albino 2014]
Metals and ions in Pseudoalteromonas haloplanktis: Mg2+ (required, best at 20 mM) [Albino 2014]
Activators (+) in Pseudoalteromonas haloplanktis: high activity in 100-300 mM Tris buffer [Albino 2014]
Inhibitors (-) in Pseudoalteromonas haloplanktis: glutathione (reduced glutathione (GSH) acts as a probably allosteric inhibitor of rPhGshA II. The oxidised form of glutathione (GSSG) inhibits the enzyme with a more complex inhibition profile, due to the complete monoglutathionylation of rPhGshA II on Cys 386, as proved by mass spectrometry data. Inhibition profiles and kinetics of GSH and GSSG, overview) [Albino 2014]
Ki in Pseudoalteromonas haloplanktis: inhibition kinetics of GSH and GSSG, overview [Albino 2014]
KM in Pseudoalteromonas haloplanktis: kinetics, recombinant enzyme [Albino 2014]; 0.05 mM for L-cysteine (pH 8.0, 15°C, recombinant enzyme) [Albino 2014]; 0.093 mM for ATP (pH 8.0, 15°C, recombinant enzyme) [Albino 2014]; 2.8 mM for L-glutamate (pH 8.0, 15°C, recombinant enzyme) [Albino 2014]
kcat/KM in Pseudoalteromonas haloplanktis: 0.044 mM-1 s-1 for ATP (pH 8.0, 15°C, recombinant enzyme) [Albino 2014]
Function in Pseudoalteromonas haloplanktis: metabolism (the enzyme catalyses the first step of glutathione biosynthesis by forming gamma-glutamyl-cysteine from glutamate and cysteine in an ATP-dependent reaction. Formation of gamma-glutamyl-cysteine is not the rate-limiting step of glutathione biosynthesis in Pseudoalteromonas haloplanktis) [Albino 2014]; MALDI-TOF mass spectrometric analysis of tryptic peptides, mapping of the identify the cysteinyl residue target of the S-glutathionylation reaction, which occurs at the Cys residue at position 386. Three-dimensional model of rPhGshA II obtained by homology modelling, overview. The catalytic residue Cys 386 is located at the protein surface [Albino 2014]
Subunits in Pseudoalteromonas haloplanktis: monomer (1 * 58000, SDS-PAGE, 1 * 57663, mass spectrometry and sequence calculation) [Albino 2014]; three-dimensional model of rPhGshA II obtained by homology modelling, overview. The catalytic residue Cys 386 is located at the protein surface [Albino 2014]
Molecular weight in Pseudoalteromonas haloplanktis: 54500 Da (recombinant enzyme, gel filtration) [Albino 2014]
pH optimum in Pseudoalteromonas haloplanktis: 8 (assay at) [Albino 2014]
pH range in Pseudoalteromonas haloplanktis: 7-9 (narrow pH range, highest activity at pH 7.8-8.6) [Albino 2014]
Temperature optimum in Pseudoalteromonas haloplanktis: 28 °C [Albino 2014]
Temperature range in Pseudoalteromonas haloplanktis: recombinant PhGshA II possesses more typical features of a psychrophilic enzyme, as it is endowed with lower thermodependence and higher heat sensitivity [Albino 2014]; 10-35 °C (activity range, profile overview) [Albino 2014]
Thermal stability in Pseudoalteromonas haloplanktis: recombinant PhGshA II possesses more typical features of a psychrophilic enzyme, as it is endowed with lower thermodependence and higher heat sensitivity [Albino 2014]
Cloning in Pseudoalteromonas haloplanktis: gene gshA, recombinant expression of His-tagged enzyme in Escherichia coli strain BL21(DE3) [Albino 2014]
Purification in Pseudoalteromonas haloplanktis: recombinant His-tagged enzyme from Escherichia coli strain BL21(DE3) by nickel affinity chromatography [Albino 2014]
Names used in Pseudoalteromonas haloplanktis: gamma-glutamyl-cysteine ligase [Albino 2014]; GshA [Albino 2014]; PhGshA II [Albino 2014]; PSHAa0937 [Albino 2014]

References:
[Kumagai 1982] Kumagai, H.; Nakayama, R.; Tochikura, T. gamma-Glutamylcysteine synthetase from Proteus mirabilis (1982), Agric. Biol. Chem., 46, 1301-1309.
[Van Buskirk 1978] Van Buskirk, G.E.; Gander, J.E.; Rathbun, W.B. Bovine lenticular gamma-glutamylcysteine synthetase: reaction sequence (1978), Eur. J. Biochem., 85, 589-597.
[Gander 1983] Gander, J.E.; Sethna, S.S.; Rathbun, W.B. Bovine lens gamma-glutamylcysteine synthetase. Inhibition by glutathione and adenine nucleotides (1983), Eur. J. Biochem., 133, 635-640.
[Hussein 1995] Hussein, A.S.; Walter, R.D. Purification and characterization of gamma-glutamylcysteine synthetase from Ascaris suum (1995), Mol. Biochem. Parasitol., 72, 57-64.
[Hell 1990] Hell, R.; Bergmann, L. gamma-Glutamylcysteine synthetase in higher plants: catalytic properties and subcellular localization (1990), Planta, 180, 603-612.
[Griffith 1999] Griffith, O.W.; Mulcahy, R.T. The enzymes of glutathione synthesis: gamma-glutamylcysteine synthetase (1999), Adv. Enzymol. Relat. Areas Mol. Biol., 73, 209-267.
[Wild 2000] Wild, A.C.; Mulcahy, R.T. Regulation of gamma-glutamylcysteine synthetase subunit gene expression: insights into transcriptional control of antioxidant defenses (2000), Free Radic. Res., 32, 281-301.
[Fraser 2003] Fraser, J.A.; Kansagra, P.; Kotecki, C.; Saunders, R.D.C.; McLellan, L.I. The modifier subunit of Drosophila glutamate-cysteine ligase regulates catalytic activity by covalent and noncovalent interactions and influences glutathione homeostasis in vivo (2003), J. Biol. Chem., 278, 46369-46377.
[Wheeler 2002] Wheeler, G.L.; Quinn, K.A.; Perrone, G.; Dawes, I.W.; Grant, C.M. Glutathione regulates the expression of gamma-glutamylcysteine synthetase via the Met4 transcription factor (2002), Mol. Microbiol., 46, 545-556.
[Fan 2004] Fan, X.; He, X.; Guo, X.; Qu, N.; Wang, C.; Zhang, B. Increasing glutathione formation by functional expression of the gamma-glutamylcysteine synthetase gene in Saccharomyces cerevisiae (2004), Biotechnol. Lett., 26, 415-417.
[Orr 2005] Orr, W.C.; Radyuk, S.N.; Prabhudesai, L.; Toroser, D.; Benes, J.J.; Luchak, J.M.; Mockett, R.J.; Rebrin, I.; Hubbard, J.G.; Sohal, R.S. Overexpression of glutamate-cysteine ligase extends life span in Drosophila melanogaster (2005), J. Biol. Chem., 280, 37331-37338.
[Vergauwen 2005] Vergauwen, B.; De Vos, D.; Van Beeumen, J.J. Characterization of the bifunctional gamma -glutamate-cysteine ligase-glutathione synthetase (GshF) of Pasteurella multocida (2005), J. Biol. Chem., 281, 4380-4394.
[Toroser 2006] Toroser, D.; Yarian, C.S.; Orr, W.C.; Sohal, R.S. Mechanisms of gamma-glutamylcysteine ligase regulation (2006), Biochim. Biophys. Acta, 1760, 233-244.
[Franklin 2008] Franklin, C.C.; Backos, D.S.; Mohar, I.; White, C.C.; Forman, H.J.; Kavanagh, T.J. Structure, function, and post-translational regulation of the catalytic and modifier subunits of glutamate cysteine ligase (2008), Mol. Aspects Med., 30, 86-98.
[Gromes 2008] Gromes, R.; Hothorn, M.; Lenherr, E.D.; Rybin, V.; Scheffzek, K.; Rausch, T. The redox switch of gamma-glutamylcysteine ligase via a reversible monomer-dimer transition is a mechanism unique to plants (2008), Plant J., 54, 1063-1075.
[Biterova 2009] Biterova, E.I.; Barycki, J.J. Mechanistic details of glutathione biosynthesis revealed by crystal structures of Saccharomyces cerevisiae glutamate cysteine ligase (2009), J. Biol. Chem., 284, 32700-32708.
[Biterova 2010] Biterova, E.I.; Barycki, J.J. Structural basis for feedback and pharmacological inhibition of Saccharomyces cerevisiae glutamate cysteine ligase (2010), J. Biol. Chem., 285, 14459-14466.
[Albino 2014] Albino, A.; De Angelis, A.; Marco, S.; Severino, V.; Chambery, A.; Di Maro, A.; Desiderio, D.; Raimo, G.; Masullo, M.; De Vendittis, E. The cold-adapted gamma-glutamyl-cysteine ligase from the psychrophile Pseudoalteromonas haloplanktis (2014), Biochimie, 104, 50-60 .